Flagellin C decreases the expression of the Gossypium hirsutum cation/proton exchanger 3 gene to promote calcium ion, hydrogen peroxide, and nitric oxide and synergistically regulate the resistance of cotton to Verticillium wilt
Flagellin C decreases the expression of the Gossypium hirsutum cation/proton exchanger 3 gene to promote calcium ion, hydrogen peroxide, and nitric oxide and synergistically regulate the resistance of cotton to Verticillium wilt. Heng Zhou, et al. Front Plant Sci. 2022;13:969506. PMC9532700, F8

Possible explanation of the FLiC-induced resistance signaling pathway. FLiC increases the intracellular calcium ion content by inhibiting the expression of the calcium ion pump-regulating gene GhCAX3, which in turn induces increases in the H2O2 and NO contents and thereby improves the resistance of cotton to Verticillium wilt.
